Pathway: triacylglycerol biosynthesis
Organism: Umbelopsis ramanniana (Oleaginous fungus) (Mortierella ramanniana)

Class: Glycerolipid metabolism

Member: Diacylglycerol O-acyltransferase 2A, gene DGAT2A, UniProt Q96UY2, EC 2.3.1.20
  an acyl-CoA + a 1,2-diacyl-sn-glycerol = a triacyl-sn-glycerol + CoA [RHEA:10868] PMID:11481333
  Location: Endoplasmic reticulum membrane; Multi-pass membrane protein
  Function: Catalyzes the terminal and only committed step in triacylglycerol synthesis by using diacylglycerol and fatty acyl CoA as substrates. Required for storage lipid synthesis.
Member: Diacylglycerol O-acyltransferase 2B, gene DGAT2B, UniProt Q96UY1, EC 2.3.1.20
  an acyl-CoA + a 1,2-diacyl-sn-glycerol = a triacyl-sn-glycerol + CoA [RHEA:10868] PMID:11481333
  Location: Endoplasmic reticulum membrane; Multi-pass membrane protein
